pitpnbl (ZFIN:ZDB-GENE-040426-2791)
GO-CAM causal activity model. Organism: Danio rerio.

Annotated activities:
- pitpnbl has phosphatidylcholine intramembrane carrier activity [PMID 20545905]
- pitpnbl has phosphatidylinositol transfer activity [PMID 20545905]
Other statements:
- pitpnbl (located in endoplasmic reticulum) [PMID 20545905]
- pitpnbl (located in trans-Golgi network) [PMID 20545905]